MNXR196154: 5-hydroxymethyluracil,2-oxoglutarate:oxygen oxidoreductase

Reaction: 2-oxoglutarate + 5-hydroxymethyluracil + O2 = CO2 + succinate + 5-formyluracil + H2O
Mass and charge balanced.
EC numbers: 1.14.11.6 (thymine dioxygenase)

The same reaction in each source database:
- KEGG R08610 (5-hydroxymethyluracil,2-oxoglutarate:oxygen oxidoreductase): 5-Hydroxymethyluracil + 2-Oxoglutarate + Oxygen <=> Uracil 5-carbaldehyde + Succinate + CO2 + H2O
